MNXR140859: reaction in the MetaNetX namespace

Reaction: H(+) + tetrahydrogeranylgeranyl bacteriopheophytin + NADPH = NADP(+) + bacteriopheophytin a
Mass and charge balanced.
Compounds:
- H(+) (MNXM1; mnx:PROTON), H, charge 1, SMILES [H+]
- tetrahydrogeranylgeranyl bacteriopheophytin (MNXM727935; metacycM:CPD-9100), C55H73N4O6, charge -1, SMILES CCC1/C2=C/C3=C(C)C4=C(N3)/C(=C3\N=C(/C=C5\N/C(=C\C(=N2)C1C)C(C(C)=O)=C5C)[C@@H](C)[C@@H]3CCC(=O)OC/C=C(\C)CCC[C@H](C)CCC[C@H](C)CCC=C(C)C)[C-](C(=O)OC)C4=O
- NADPH (MNXM738702; chebi:57783), C21H26N7O17P3, charge -4, SMILES NC(=O)C1=CN([C@@H]2O[C@H](COP(=O)([O-])OP(=O)([O-])OC[C@H]3O[C@@H](N4C=NC5=C4N=CN=C5N)[C@H](OP(=O)([O-])[O-])[C@@H]3O)[C@@H](O)[C@H]2O)C=CC1
- NADP(+) (MNXM5; chebi:58349), C21H25N7O17P3, charge -3, SMILES NC(=O)C1=CC=C[N+]([C@@H]2O[C@H](COP(=O)([O-])OP(=O)([O-])OC[C@H]3O[C@@H](N4C=NC5=C4N=CN=C5N)[C@H](OP(=O)([O-])[O-])[C@@H]3O)[C@@H](O)[C@H]2O)=C1
- bacteriopheophytin a (MNXM736041; metacycM:CPD-9096), C55H75N4O6, charge -1, SMILES CCC1/C2=C/C3=C(C)C4=C(N3)/C(=C3\N=C(/C=C5\N/C(=C\C(=N2)C1C)C(C(C)=O)=C5C)[C@@H](C)[C@@H]3CCC(=O)OC/C=C(\C)CCC[C@H](C)CCC[C@H](C)CCCC(C)C)[C-](C(=O)OC)C4=O

The same reaction in each source database:
- MetaCyc RXN-8796: bacteriopheophytin a + NADP+ <= tetrahydrogeranylgeranyl bacteriopheophytin + NADPH + H+
